Curated chemical-gene interactions, Comparative Toxicogenomics Database
Organism: Homo sapiens

The compound results in decreased expression of mRNA:
- ABCC5, ADRB2, AKAP11, ANGPTL4, ANKFY1, ANKRD10, ANKRD36B, ARHGAP11A, ARMC8, BMPR2, BPTF, CARINH, CCDC9B, CCL2, CCND1, CMTM7, LUC7L3, CSF1, CSF2, CSF3, CXCL1, CXCL2, CXCL3, CXCL8, DBT, DOK3, E2F8, ELAVL1, ELK4, ERVK13-1, FAM217B, FBXO5, FRMD4A, GAS1, GAS5, GDF6, GLI2, GTF3C4, GUSBP14, GXYLT1, HIPK2, HMGA2, ID1, IKZF4, IL1B, IL6, INHBA, KMT2A, LNPEP, LPP, LRP8, LRRC58, LYRM7, MAT2A, MIDEAS, MMS22L, MOB1B, MPRIP, MRTFB, MT1E, MTCL2, N4BP1, NBPF11, NBPF14, NBPF3, NCOR2, NFIC, NFKBIA, NFKBIZ, NHLRC2, NPIPA1, OR5T2, PAG1, POU2F1, PRAG1, PRICKLE2, PRKY, PTGER4, PTPN3, PTX3, PWWP2A, RAB22A, RAB3GAP2, RCOR3, RIC1, RO60, RPL32P3, RRP15, RUNX1T1, SLC35A3, SNHG8, SNORD22, SOX9, TENT4A, THBD, TICRR, TNFAIP3, TNIK, IFT54, TRAM2, TRAPPC10, TRIM38, TTPAL, TXNIP, USF3, USP31, ZBED3, ZBTB24, ZC3HAV1L, ZFAS1, ZFHX4, ZFP36L2, ZHX3, ZKSCAN1, ZMIZ1, ZNF107, ZNF195, ZNF234, ZNF284, ZNF652, ZNF783, ZNF786, ZNFX1 (PMID 20471460)

The compound results in increased expression of mRNA:
- AKR1C1, AKR1C3, ALDH1A3, ANKRD37, ATF3, BAG3, CCDC121, CCL25, CCL26, CHAC1, CHMP1B, CLK1, CREBRF, DDIT3, DEDD2, DNAJB1, DNAJB4, DRICH1, DUSP10, EID3, FGD4, FLCN, GABARAPL1, GCNA, GEM, HMOX1, HSPA1A, HSPA1L, HSPA6, HTRA3, HUS1B, IL11, IL24, IL7, JMJD6, KRT34, LRRC70, LY6K, MMP3, MXD1, PAG1, PPP1R15A, PTX3, RBM33, SPAG9, TEX19, TRIB3, TXNRD1, UBC, UPP1, YPEL2, ZFAND2A (PMID 20471460)
- MMP9, TNF (PMID 28947239)

The compound results in decreased secretion of protein:
- CSF2, IFNG, IL10, IL2, TNF (PMID 17491020)

The compound affects the metabolism of protein:
- AKR1B10 (PMID 17597105)

The compound affects the secretion of protein:
- CXCL8 (PMID 28947239)

The compound results in increased expression of protein:
- HMOX1 (PMID 21238556)

The compound results in increased secretion of protein:
- MMP9 (PMID 28947239)

The compound affects the localization of protein:
- NFE2L2 (PMID 21238556)

The compound affects the expression of mRNA:
- NFKB1 (PMID 28947239)

Interactions in context:
- AKR1B1 protein results in increased reduction of the compound (PMID 21329684, 9890881)
- AKR1B1 protein results in increased reduction of the compound metabolite (PMID 21329684)
- AKR1B10 protein results in decreased susceptibility to the compound (PMID 17597105)
- AKR1B10 protein results in increased reduction of the compound (PMID 21329684)
- AKR1B10 protein results in increased reduction of the compound metabolite (PMID 21329684)
- [the compound co-treated with Tetradecanoylphorbol Acetate] results in decreased expression of BIRC3 mRNA (PMID 24849683)
- the compound binds to and results in decreased activity of GSTP1 protein (PMID 9463521)
- GSTP1 protein results in increased metabolism of the compound (PMID 10799737)
- Acetylcysteine inhibits the reaction [the compound results in increased expression of HMOX1 protein] (PMID 21238556)
- NFE2L2 protein promotes the reaction [the compound results in increased expression of HMOX1 protein] (PMID 21238556)
- PRKCD protein promotes the reaction [the compound results in increased expression of HMOX1 protein] (PMID 21238556)
- rottlerin inhibits the reaction [the compound results in increased expression of HMOX1 mRNA] (PMID 21238556)
- rottlerin inhibits the reaction [the compound results in increased expression of HMOX1 protein] (PMID 21238556)
- SB 203580 inhibits the reaction [the compound results in increased expression of HMOX1 mRNA] (PMID 21238556)
- SB 203580 inhibits the reaction [the compound results in increased expression of HMOX1 protein] (PMID 21238556)
- [zinc protoporphyrin results in decreased activity of HMOX1 protein] which results in increased susceptibility to the compound (PMID 21238556)
- [the compound co-treated with Tetradecanoylphorbol Acetate] results in increased expression of HSPA6 mRNA (PMID 24849683)
- [the compound co-treated with Tetradecanoylphorbol Acetate] results in decreased expression of ITGB8 mRNA (PMID 24849683)
- NFE2L2 protein results in decreased susceptibility to the compound (PMID 21238556)

Compound: 2-butenal (MeSH C012796)
